Curated lipid reactions of one Homo sapiens enzyme (SwissLipids):

- 1-hexadecanoyl-2-(5Z,8Z,11Z,14Z-eicosatetraenoyl)-sn-glycero-3-phosphocholine + H2O => 1-hexadecanoyl-sn-glycero-3-phosphocholine + H+ + (5Z,8Z,11Z,14Z)-eicosatetraenoate [RHEA:40428]
- 1-hexadecanoyl-2-(5Z,8Z,11Z,14Z-eicosatetraenoyl)-sn-glycero-3-phosphocholine + H2O => 2-(5Z,8Z,11Z,14Z-eicosatetraenoyl)-sn-glycero-3-phosphocholine + hexadecanoate + H+ [RHEA:40572]
- H2O + 1-O-hexadecyl-2-(5Z,8Z,11Z,14Z-eicosatetraenoyl)-sn-glycero-3-phosphocholine => 1-O-hexadecyl-sn-glycero-3-phosphocholine + H+ + (5Z,8Z,11Z,14Z)-eicosatetraenoate [RHEA:41068]

The entry described above is PLA2G4C (Cytosolic phospholipase A2 gamma, Q9UP65), Homo sapiens.